MNXR161783: Phospholipid: diacylglycerol acyltransferase (18:1(9Z)/20:5(5Z,8Z,11Z,14Z,17Z)/22:6(4Z,7Z,10Z,13Z,16Z,19Z))

Reaction: 1,2-Diacyl-sn-glycerol(18:1(9Z)/20:5(5Z,8Z,11Z,14Z,17Z)) + Phosphatidylethanolamine(18:1(9Z)/22:6(4Z,7Z,10Z,13Z,16Z,19Z)) = Triacylglycerol (18:1(9Z)/20:5(5Z,8Z,11Z,14Z,17Z)/22:6(4Z,7Z,10Z,13Z,16Z,19Z)) + 1-Oleoylglycerophosphoethanolamine (Delta 9)
Not balanced or not checked.
Compounds:
- 1,2-Diacyl-sn-glycerol(18:1(9Z)/20:5(5Z,8Z,11Z,14Z,17Z)) (MNXM1091549; biggM:12dgr1819Z205n3)
- Phosphatidylethanolamine(18:1(9Z)/22:6(4Z,7Z,10Z,13Z,16Z,19Z)) (MNXM1093884; biggM:pe1819Z226n3)
- Triacylglycerol (18:1(9Z)/20:5(5Z,8Z,11Z,14Z,17Z)/22:6(4Z,7Z,10Z,13Z,16Z,19Z)) (MNXM1094219; biggM:tag1819Z205n3226n3)
- 1-Oleoylglycerophosphoethanolamine (Delta 9) (MNXM9584; biggM:peole_hs), C23H46NO7P, charge 0, SMILES CCCCCCCC/C=C/CCCCCCCC(=O)OCC(O)COP(=O)(O)OCCN

The same reaction in each source database:
- BiGG PLDAGAT_OLE_EPA_DHA_PE_13_c (Phospholipid: diacylglycerol acyltransferase (18:1(9Z)/20:5(5Z,8Z,11Z,14Z,17Z)/22:6(4Z,7Z,10Z,13Z,16Z,19Z))): 1-Acyl-sn-glycero-3-phosphoethanolamine (n-C18:1) + Triacylglycerol (18:1(9Z)/20:5(5Z,8Z,11Z,14Z,17Z)/22:6(4Z,7Z,10Z,13Z,16Z,19Z)) = 1,2-Diacyl-sn-glycerol(18:1(9Z)/20:5(5Z,8Z,11Z,14Z,17Z)) + Phosphatidylethanolamine(18:1(9Z)/22:6(4Z,7Z,10Z,13Z,16Z,19Z))
